A KEGG ortholog group

[Functional classification]
KEGG Orthology (KO) > Brite Hierarchies > Protein families: signaling and cellular processes > Exosome
Exosome > Exosomal proteins > Exosomal proteins of microglial cells

This ortholog is brain acid soluble protein 1.
KEGG ortholog K17272
Symbol: BASP1

[Genes in model organisms]
Homo sapiens (human): BASP1
Mus musculus (house mouse): Basp1
Rattus norvegicus (rat): Basp1
Danio rerio (zebrafish): basp1

[References]
Mosevitsky MI et al. The BASP1 family of myristoylated proteins abundant in axonal termini. Primary structure analysis and physico-chemical properties. Biochimie 79:373-84 (1997) PMID:9310187
